Jerby2010_Liver_Metabolism (BioModels MODEL1009150002): Steroid Metabolism
Organism: an unnamed organism
11 reactions and 17 genes.

1. UDP-glucuronosyltransferase 1-10 precursor, microsomal (UGT1A1r), EC 2.4.1.17
   Estrone + UDP-D-glucuronate -> estrone glucuronide + UDP  (endoplasmic_reticulum)
   Genes: (54575.1) or (54576.1)

2. UDP-glucuronosyltransferase 1-10 precursor, microsomal (UGT1A10r), EC 2.4.1.17
   Bilirubin + 2 H+ + UDP-D-glucuronate <-> Bilirubin monoglucuronide + UDP  (endoplasmic_reticulum)
   Genes: 54576.1

3. 11-beta-hydroxysteroid dehydrogenase type 1 (HSD11B1r), EC 1.1.1.146
   Cortisone + H+ + NADPH <-> Cortisol + NADP+  (endoplasmic_reticulum)
   Genes: (3290.1) or (3290.2)

4. 11-beta-hydroxysteroid dehydrogenase type 2 (HSD11B2r), EC 1.1.1.146
   Cortisone + H+ + NADH <-> Cortisol + NAD+  (endoplasmic_reticulum)
   Genes: 3291.1

5. testicular 17-beta-hydroxysteroid dehydrogenase (HSD17B7r), EC 1.1.1.51, 1.1.1.62
   Estrone + H+ + NADPH -> Estradiol + NADP+  (endoplasmic_reticulum)
   Genes: 51478.1

6. cytochrome P450 1B1 (P4501B1r)
   Estradiol + H+ + NADPH + O2 -> H2O + 4,17 dihydroxy estradiol + NADP+  (endoplasmic_reticulum)
   Genes: 1545.1

7. Dehydroepiandrosterone sulfotransferase (DHEASULT), EC 2.8.2.15, 2.8.2.2
   Dehydroepiandrosterone + 3'-Phosphoadenylyl sulfate -> Dehydroepiandrosterone sulfate + H+ + Adenosine 3',5'-bisphosphate  (cytoplasm)
   Genes: (6783.1) or (6822.1)

8. Steryl-sulfatase (STS1), EC 3.1.6.2
   Dehydroepiandrosterone sulfate + H2O -> Dehydroepiandrosterone + H+ + Sulfate  (cytoplasm)
   Genes: 412.1

9. Estrogen sulfotransferase (ESTSULT), EC 2.8.2.4
   Estrone + 3'-Phosphoadenylyl sulfate -> Estrone 3-sulfate + H+ + Adenosine 3',5'-bisphosphate  (cytoplasm)
   Genes: (6783.1) or (6817.4) or (6817.1) or (6817.3) or (6817.2) or (6817.5)

10. Steryl-sulfatase (STS2), EC 3.1.6.2
   Estrone 3-sulfate + H2O -> Estrone + H+ + Sulfate  (cytoplasm)
   Genes: 412.1

11. testicular 17-beta-hydroxysteroid dehydrogenase (HSD17B1), EC 1.1.1.51, 1.1.1.62
   Estrone + H+ + NADPH <-> Estradiol + NADP+  (cytoplasm)
   Genes: (3292.1) or (7923.1)

Genes: 6783.1, 6822.1, 54575.1, 54576.1, 6817.4, 6817.1, 6817.3, 6817.2, 6817.5, 412.1, 3290.1, 3290.2, 3291.1, 1545.1, 51478.1, 3292.1, 7923.1